Organism: Escherichia coli K-12 MG1655
EC: 1.17.7.4
General function: Involved in isopentenyl diphosphate biosynthetic process, mevalonate-independent pathway
Specific function: Converts 1-hydroxy-2-methyl-2-(E)-butenyl 4-diphosphate into isopentenyl diphosphate (IPP) and dimethylallyl diphosphate (DMAPP). Is also involved in penicillin tolerance and control of the stringent response. Seems to directly or indirectly interact with relA to maintain it in an inactive form during normal growth

## Reactions
1-Hydroxy-2-methyl-2-(E)-butenyl 4-diphosphate + Hydrogen ion + NADPH => Water + NADPH + Isopentenyl pyrophosphate
1-Hydroxy-2-methyl-2-(E)-butenyl 4-diphosphate + Hydrogen ion + NADPH => NADP + Water + Dimethylallylpyrophosphate

## Pathways
Secondary metabolites: isoprenoid biosynthesis (nonmevalonate pathway) (PW000975); Secondary metabolites: methylerythritol phosphate and polyisoprenoid biosynthesis (PW000958)

## Metabolites
1-Hydroxy-2-methyl-2-(E)-butenyl 4-diphosphate; 1-Hydroxy-2-methyl-2-butenyl 4-diphosphate; Dimethylallylpyrophosphate; Hydrogen ion; Isopentenyl pyrophosphate; NAD; NADH; NADP; NADPH; Water

## Gene Ontology
Process: carboxylic acid metabolic process; cellular metabolic process; isopentenyl diphosphate biosynthetic process, mevalonate-independent pathway; metabolic process; monocarboxylic acid metabolic process; organic acid metabolic process; oxidation reduction; oxoacid metabolic process; pyruvate metabolic process

## References
PMID 12198182, PMID 11418107, PMID 9278503, PMID 2011499, PMID 15469281, PMID 8432714, PMID 16738553, PMID 11717301, PMID 11818558, PMID 12571359, PMID 12706830, PMID 1630901

Protein: 4-hydroxy-3-methylbut-2-enyl diphosphate reductase (ispH, b0029, UniProt P62623)